Organism: Homo sapiens

Regulation collected from pathway and interaction resources:
- ATM (Serine-protein kinase ATM) acts on [this gene product] [SPIKE; PMID 17525332]

Intercellular roles and location: intracellular

Target: SIX4
Identifier: Q9UIU6
Protein name: Homeobox protein SIX4